Organism: Mycobacterium leprae (strain TN)

Member: Peroxynitrite isomerase, gene ML1006, UniProt Q9CCB8, EC 5.99.-.-
  peroxynitrite => nitrate [RHEA:63116]
  Cofactors: heme b
  Function: Heme-binding protein able to scavenge peroxynitrite and to protect free L-tyrosine against peroxynitrite-mediated nitration, by acting as a peroxynitrite isomerase that converts peroxynitrite to nitrate. Therefore, this protein likely plays a role in peroxynitrite sensing and in the detoxification of reactive nitrogen and oxygen species (RNS and ROS, respectively). Is able to bind nitric oxide (NO) in vitro, but may act as a sensor of peroxynitrite levels in vivo.
  Evidence for the pathway: by sequence model

Pathway: Nitrogen metabolism in Mycobacterium leprae (strain TN).
